3-phosphoshikimate 1-carboxyvinyltransferase (gene AROA, UniProt Q1JB43, HMDBP12912); also called 5-enolpyruvylshikimate-3-phosphate synthase, EPSP synthase, EPSPS

Organism: Streptococcus pyogenes MGAS2096
EC: 2.5.1.19
Specific function: Catalyzes the transfer of the enolpyruvyl moiety of phosphoenolpyruvate (PEP) to the 5-hydroxyl of shikimate-3-phosphate (S3P) to produce enolpyruvyl shikimate-3-phosphate and inorganic phosphate.
Domains: EPSP_synthase (PF00275)

Pathways:
Biosynthesis of amino acids (map01230); Biosynthesis of secondary metabolites (map01110); chorismate biosynthesis; Phenylalanine, tyrosine and tryptophan biosynthesis (map00400)

Associated metabolites:
D-Erythrose; Shikimate-3-phosphate

Gene Ontology:
Biological process: cellular amino acid biosynthetic process; aromatic amino acid family biosynthetic process; chorismate biosynthetic process
Cellular component: cytoplasm
Molecular function: 3-phosphoshikimate 1-carboxyvinyltransferase activity

References:
PMID 16636287